Regulator: lisinopril
Type: chemical
Organism: Homo sapiens
Identifier: CHEBI:43755

Targets:
1. lisinopril (chemical) down-regulates the activity of ACE by chemical inhibition. PMID 12540854, PMID 9187274